Biotinyl-[protein]
KEGG compound C18046
Also called: Biotin protein of malonate decarboxylase

Properties
  Formula: C17H27N5O4SR2

Reactions
  Malonyl-[acyl-carrier protein] + Biotinyl-[protein] <=> Acetyl-[acyl-carrier protein] + Carboxybiotinyl-[protein] (R08936, EC 2.1.3.10)
  Carboxybiotinyl-[protein] + H+ <=> Biotinyl-[protein] + CO2 (R09509, EC 7.2.4.1)

Comment
  Generic compound in reaction hierarchy

Cross-references
  PubChem: 96024266
  ChEBI: 81472
